Relations of Homo sapiens GOLGA8H in Comparative Toxicogenomics Database, through Pathway Commons
Pathway Commons computed the links between genes from records about chemicals. Many just mean that two genes share a chemical or a treatment in the cited papers.

GOLGA8H has its expression controlled by NOG [PMID 27188386].
GOLGA8H is affected by dorsomorphin [PMID 27188386]; entinostat [PMID 27188386]; p-chloromercuribenzoic acid [PMID 27188386]; valproic acid [PMID 27188386].